A KEGG ortholog group

Pathways
ABC transporters (map02010)

Functional classification
KEGG Orthology (KO) > Brite Hierarchies > Protein families: signaling and cellular processes > Transporters
Transporters > ABC transporters, prokaryotic type > Saccharide, polyol, and lipid transporters > Multiple sugar transporter

This ortholog is putative multiple sugar transport system ATP-binding protein.
KEGG ortholog K10548
Symbol: gguA
EC: 7.5.2.-

Cross-references
COG: COG1129
TC: 3.A.1.2.5 3.A.1.2.22

References
Alvarez-Martinez MT et al. The Brucella suis homologue of the Agrobacterium tumefaciens chromosomal virulence operon chvE is essential for sugar utilization but not for survival in macrophages. J Bacteriol 183:5343-51 (2001) doi:10.1128/JB.183.18.5343-5351.2001
Cornish A et al. Binding-protein-dependent sugar transport by Agrobacterium radiobacter and A. tumefaciens grown in continuous culture. J Gen Microbiol 135:3001-13 (1989) PMID:2614377
Kemner JM et al. The Agrobacterium tumefaciens virulence gene chvE is part of a putative ABC-type sugar transport operon. J Bacteriol 179:2452-8 (1997) PMID:9079938
